Data on one enzyme class from the literature (BRENDA)
Reaction: L-asparagine + 2-oxoglutarate + O2 = (2S,3S)-3-hydroxyasparagine + succinate + CO2
Natural substrates and products in Streptomyces coelicolor: L-asparagine + 2-oxoglutarate + O2 -> (2S,3S)-3-hydroxyasparagine + succinate + CO2 (the beta-hydroxylated asparagine produced is incorporated at position 9 of the calcium-dependent antibiotic (CDA), an 11-residue non-ribosomally synthesized acidic lipopeptide lactone) [Strieker 2007]; L-asparagine + 2-oxoglutarate + O2 -> (2S,3S)-3-hydroxyasparagine + succinate + CO2 [Neary 2007]
Substrates and products in Streptomyces coelicolor: L-asparagine + 2-oxoglutarate + O2 -> (2S,3S)-3-hydroxyasparagine + succinate + CO2 (the enzyme exclusively acts on free L-asparagine. It is not active toward D-asparagine) [Strieker 2007]
Metals and ions in Streptomyces coelicolor: Fe2+ (non-heme Fe2+ enzyme) [Strieker 2007]
KM in Streptomyces coelicolor: 0.479 mM for L-asparagine (pH 7.5, 25°C) [Strieker 2007]
kcat in Streptomyces coelicolor: 4.98 s-1 for L-asparagine (pH 7.5, 25°C) [Strieker 2007]
kcat/KM in Streptomyces coelicolor: 10.4 mM-1 s-1 for L-asparagine (pH 7.5, 25°C) [Strieker 2007]
Function in Streptomyces coelicolor: malfunction (deletion mutants produce several new Asn-containing calcium-dependent antibiotics not present in the wild type, which retain calcium-dependent antimicrobial activity) [Neary 2007]; physiological function (the enzyme is required for the beta-hydroxylation of the Asn residue within calcium-dependent antibiotic) [Neary 2007]
Crystal structure in Streptomyces coelicolor: crystals are grown at 18°C by the sitting-drop vapordiffusion method, 1.45 A, 1.92 A and 1.66 A crystal structures of AsnO as apoprotein, Fe2+ complex, and product complex, respectively, with (2S,3S)-3-hydroxyasparagine and succinate [Strieker 2007]
Cloning in Streptomyces coelicolor: expressed in Escherichia coli as His7-tagged fusion [Strieker 2007]
Natural substrates and products in Streptomyces coelicolor A3(2): L-asparagine + 2-oxoglutarate + O2 -> (2S,3S)-3-hydroxyasparagine + succinate + CO2 (the beta-hydroxylated asparagine produced is incorporated at position 9 of the calcium-dependent antibiotic (CDA), an 11-residue non-ribosomally synthesized acidic lipopeptide lactone) [Strieker 2007]; L-asparagine + 2-oxoglutarate + O2 -> (2S,3S)-3-hydroxyasparagine + succinate + CO2 [Neary 2007]
Substrates and products in Streptomyces coelicolor A3(2): L-asparagine + 2-oxoglutarate + O2 -> (2S,3S)-3-hydroxyasparagine + succinate + CO2 (the enzyme exclusively acts on free L-asparagine. It is not active toward D-asparagine) [Strieker 2007]

Enzyme: EC 1.14.11.39: L-asparagine hydroxylase.
Class: Oxidoreductases > Acting on paired donors, with incorporation or reduction of molecular oxygen > With 2-oxoglutarate as one donor, and incorporation of one atom of oxygen into each donor
Synonyms: AsnO, asparagine oxygenase, L-asparagine 3-hydroxylase, SCO3236
Protein in Streptomyces coelicolor: asnO (Q9Z4Z5) [Strieker 2007, Neary 2007]
Names used in Streptomyces coelicolor: AsnO [Strieker 2007, Neary 2007]; L-asparagine 3-hydroxylase [Strieker 2007]; asparagine oxygenase [Neary 2007]; SCO3236 [Neary 2007]
Protein in Streptomyces coelicolor A3(2): asnO (Q9Z4Z5) [Strieker 2007, Neary 2007]

References:
[Strieker 2007] Strieker, M.; Kopp, F.; Mahlert, C.; Essen, L.O.; Marahiel, M.A. Mechanistic and structural basis of stereospecific Cbeta-hydroxylation in calcium-dependent antibiotic, a daptomycin-type lipopeptide (2007), ACS Chem. Biol., 2, 187-196.
[Neary 2007] Neary, J.M.; Powell, A.; Gordon, L.; Milne, C.; Flett, F.; Wilkinson, B.; Smith, C.P.; Micklefield, J. An asparagine oxygenase (AsnO) and a 3-hydroxyasparaginyl phosphotransferase (HasP) are involved in the biosynthesis of calcium-dependent lipopeptide antibiotics (2007), Microbiology, 153, 768-776.